ELP5
Organism: Homo sapiens
Identifier: Q8TE02
Protein name: Elongator complex protein 5

Regulation collected from pathway and interaction resources:
1. MYC (Myc proto-oncogene protein) activates ELP5 [SPIKE; PMID 17093053]
2. CTCF (Transcriptional repressor CTCF) induces transcription of ELP5 [DoRothEA-A, ORegAnno, PAZAR, DoRothEA confidence A; PMID 22951020]
3. Binding partners, no direction known: ATXN1 [HPRD, IntAct, Lit-BM-17, SPIKE; PMID 16713569, 32814053, 17145710]; ELP4 [HINT, IntAct; PMID 22854966, 33961781, 36617428]

Intercellular roles and location: intracellular